Organism: Bacteria and Archaea
Source: COG database 2024

Orthologous groups:
- RsmA: rRNA adenine N6-methylase, includes 16S rRNA A1518 and A1519 N6-dimethyltransferase  RsmA/KsgA/DIM  and 23S rRNA A2058 N6-methylase ErmO/TlrD (may also have DNA glycosylase/AP lyase activity) (COG0030; category translation, ribosomal structure and biogenesis; PMID 16174779, 33462493; PDB 1QYR)
- RsmB: RNA cytosine C5-methylase, RsmB/RsmF/Trm4/Trm9 family, includes 16S rRNA C967/C1407 and tRNA-C34/C48 C5-methylases (COG0144; category translation, ribosomal structure and biogenesis; PMID 20600111, 25375641; PDB 2FRX)
- RmsH: 16S rRNA C1402 N4-methylase RsmH (COG0275; category translation, ribosomal structure and biogenesis; PDB 1M6Y)
- RsmI: 16S rRNA C1402 (ribose-2'-O) methylase RsmI (COG0313; category translation, ribosomal structure and biogenesis; PMID 24078611; PDB 3KWP)
- YbeY: ssRNA-specific RNase YbeY, 16S rRNA maturation enzyme (COG0319; category translation, ribosomal structure and biogenesis; PMID 17407324, 23543739; PDB 1XM5)
- RsmG: 16S rRNA G527 N7-methylase RsmG (former glucose-inhibited division protein B) (COG0357; category translation, ribosomal structure and biogenesis; PMID 15375115, 22031445; PDB 1XDZ)
- RsmD: 16S rRNA G966 N2-methylase RsmD (COG0742; category translation, ribosomal structure and biogenesis; PDB 2IFT)
- RimM: Ribosomal 30S subunit maturation factor RimM, required for 16S rRNA processing (COG0806; category translation, ribosomal structure and biogenesis; PMID 27382067; PDB 2QGG)
- RsuA: Pseudouridylate synthase RsuA/RluF, specific for 16S rRNA U516, 23S rRNA U2604/U2605/U2457, and tRNA(Tyr)-35 (COG1187; category translation, ribosomal structure and biogenesis; PMID 19298824, 27551044; PDB 1KSK)
- RsmE: 16S rRNA U1498 N3-methylase RsmE (COG1385; category translation, ribosomal structure and biogenesis; PDB 1NXZ)
- IMP4: rRNA maturation protein Rpf1, contains Brix/IMP4 (anticodon-binding) domain (COG2136; category translation, ribosomal structure and biogenesis; PMID 15654320; PDB 5O9E)
- Nop10: rRNA maturation protein Nop10, contains Zn-ribbon domain (COG2260; category translation, ribosomal structure and biogenesis; PDB 1Y2Y)
- RsmC: 16S rRNA G1207 or 23S rRNA G1835 methylase RsmC/RlmG (COG2813; category translation, ribosomal structure and biogenesis; PMID 17576679; PDB 2PJD)
- GAR1: rRNA processing protein Gar1 (COG3277; category translation, ribosomal structure and biogenesis; PMID 30218085; PDB 2EQN)

Pathway or functional system: 16S rRNA modification
